Curated chemical-gene interactions, Comparative Toxicogenomics Database
Organism: Mus musculus

The compound results in increased expression of mRNA:
- Col1a1, Cygb, Fgf21, Hif1a, Hmox1, Itgad, Itgam, Nqo1, Sod2, Tnf (PMID 28204799)

The compound results in increased expression of protein:
- Col1a1, Cygb (PMID 28204799)

Interactions in context:
- the compound results in increased cleavage of and results in increased activity of CASP3 protein (PMID 28204799)
- the compound analog inhibits the reaction [Doxorubicin results in increased expression of and results in increased secretion of IL1B protein] (PMID 37257577)
- the compound analog inhibits the reaction [Doxorubicin results in increased secretion of IL1B protein] (PMID 37257577)
- the compound inhibits the reaction [Doxorubicin results in increased secretion of IL1B protein] (PMID 37257577)
- the compound analog inhibits the reaction [Doxorubicin results in increased expression of and results in increased secretion of IL6 protein] (PMID 37257577)
- the compound analog inhibits the reaction [Doxorubicin results in increased secretion of IL6 protein] (PMID 37257577)
- the compound inhibits the reaction [Doxorubicin results in increased secretion of IL6 protein] (PMID 37257577)
- the compound analog inhibits the reaction [Doxorubicin results in increased secretion of LDHA protein] (PMID 37257577)
- the compound inhibits the reaction [Doxorubicin results in increased secretion of LDHA protein] (PMID 37257577)
- the compound affects the localization of and results in increased activity of NFE2L2 protein (PMID 28204799)
- the compound analog inhibits the reaction [Doxorubicin results in increased cleavage of PARP1 protein] (PMID 37257577)
- the compound inhibits the reaction [Doxorubicin results in increased cleavage of PARP1 protein] (PMID 37257577)
- the compound analog inhibits the reaction [Doxorubicin results in decreased expression of SOD2 protein] (PMID 37257577)
- the compound inhibits the reaction [Doxorubicin results in decreased expression of SOD2 protein] (PMID 37257577)
- the compound analog inhibits the reaction [Doxorubicin results in increased expression of and results in increased secretion of TNF protein] (PMID 37257577)
- the compound analog inhibits the reaction [Doxorubicin results in increased secretion of TNF protein] (PMID 37257577)
- the compound inhibits the reaction [Doxorubicin results in increased secretion of TNF protein] (PMID 37257577)
- the compound analog inhibits the reaction [Doxorubicin results in increased expression of TNNT2 protein] (PMID 37257577)
- the compound inhibits the reaction [Doxorubicin results in increased expression of TNNT2 protein] (PMID 37257577)
- the compound analog inhibits the reaction [Doxorubicin results in increased expression of TRIM63 protein] (PMID 37257577)
- the compound inhibits the reaction [Doxorubicin results in increased expression of TRIM63 protein] (PMID 37257577)

Effects on cell and tissue processes:
- the compound analog inhibits the reaction [Doxorubicin results in decreased cell redox homeostasis], in Heart (PMID 37257577)
- the compound analog results in increased negative regulation of cell population proliferation, in Breast, Cell Line, Tumor (PMID 37257577)
- the compound results in increased positive regulation of cellular response to oxidative stress, in Liver (PMID 28204799)
- the compound results in increased positive regulation of collagen biosynthetic process, in Liver (PMID 28204799)
- the compound analog inhibits the reaction [Doxorubicin results in increased positive regulation of lipid catabolic process], in Heart (PMID 37257577)
- the compound analog inhibits the reaction [Doxorubicin results in increased positive regulation of nitric oxide biosynthetic process], in Heart (PMID 37257577)
- the compound results in increased positive regulation of transcription from RNA polymerase II promoter in response to oxidative stress, in Liver (PMID 28204799)
- the compound results in increased production of molecular mediator involved in inflammatory response, in Liver (PMID 28204799)

Compound: epalrestat (MeSH C038131)
